OR51G2
Organism: Homo sapiens
Identifier: Q8NGK0
Protein name: Olfactory receptor 51G2

Regulation collected from pathway and interaction resources:
1. E2F4 (Transcription factor E2F4) regulates transcription of OR51G2 [HTRIdb; PMID 17531812]

Intercellular roles and location: cell surface, plasma membrane, receptor, transmembrane